Protein glycosylation in Oryza sativa subsp. indica (Rice)

Class: Protein modification

Member: Dolichyl-diphosphooligosaccharide--protein glycosyltransferase subunit DAD1, gene DAD1, UniProt A2XSY1
  Location: Endoplasmic reticulum membrane; Multi-pass membrane protein
  Function: Subunit of the oligosaccharyl transferase (OST) complex that catalyzes the initial transfer of a defined glycan (Glc(3)Man(9)GlcNAc(2) in eukaryotes) from the lipid carrier dolichol-pyrophosphate to an asparagine residue within an Asn-Xaa-Ser/Thr consensus motif in nascent polypeptide chains, the first step in protein N-glycosylation. N-glycosylation occurs cotranslationally and the complex associates with the Sec61 complex at the channel-forming translocon complex that mediates protein translocation across the endoplasmic reticulum (ER). All subunits are required for a maximal enzyme activity.
Member: Polyprenal reductase 1, gene OsI_17065, UniProt A2XWN6, EC 1.3.1.94
  a di-trans,poly-cis-polyprenal + NADPH + H(+) => a di-trans,poly-cis-dolichal + NADP(+) [RHEA:80727]
  Location: Cell membrane; Multi-pass membrane protein
  Evidence for the pathway: by similarity
Member: Polyprenal reductase 2, gene OsI_26070, UniProt B8B6G5, EC 1.3.1.94
  a di-trans,poly-cis-polyprenal + NADPH + H(+) => a di-trans,poly-cis-dolichal + NADP(+) [RHEA:80727]
  Location: Cell membrane; Multi-pass membrane protein
  Evidence for the pathway: by similarity
